A biosynthetic gene cluster
Organism: Alternaria alternata (NCBI taxon 5599)
Biosynthetic class: PKS
Locus: AB179766.1
Annotation: completeness unknown, quality questionable.

Genes, in cluster order
AFT9-1 (BAD97694.1; 3005 aa, - strand): Aft9-1. predicted role: biosynthetic; domain order PKS_KS(Iterative-KS) - PKS_AT - PKS_DH - cMT - PKS_ER - PKS_KR - PKS_PP - cAT
AFT10-1 (BAD97695.1; 432 aa, + strand): Aft10-1. predicted role: biosynthetic, additional; domains Acyl-CoA_dh_N, Acyl-CoA_dh_M, Acyl-CoA_dh_1
AFT11-1 (BAD97696.1; 509 aa, - strand): Aft11-1. predicted role: biosynthetic, additional; domains p450
AFT12-1 (BAD97697.1; 297 aa, + strand): Aft12-1
AFTR-2 (BAD97698.1; 444 aa, + strand): AftR-2
AFT3-2 (BAD97699.1; 296 aa, + strand): Aft3-2. predicted role: biosynthetic, additional; domain order ECH

References: doi:10.1007/s10327-004-0170-3

This cluster makes AF-toxin (MIBiG BGC0000003).

Compounds
AF-toxin: C22H32O9, 440.2046 Da; SMILES CCC(C)C(C(=O)OC(/C=C/C=C/C=C/C(=O)O)C1(CO1)C)OC(=O)C(C(C)(C)O)O; database ids pubchem:6442850